Polyoxyl stearyl ether (NF)
KEGG drug D08975

Properties
* Formula: C18H38O(C2H4O)n

Efficacy
* Pharmaceutic aid (emulsifying)

Cross-references
* CAS: 9005-00-9
* PubChem: 96025658
* LigandBox: D08975
